POP1 (Homo sapiens): relations recorded in Comparative Toxicogenomics Database
This database curates links between chemicals and genes. Its gene-to-gene pairs are inferred by rule, often only because both genes are linked to the same chemical, so the cited papers may not show a direct effect.

POP1 has its expression controlled by INS [PMID 28628672]; NOG [PMID 27188386].
POP1 has its state changed by OGA.
POP1 is affected by (-)-epigallocatechin 3-gallate [PMID 22079256]; 17beta-estradiol [PMID 31614463]; 2,2',5,5'-tetrachlorobiphenyl [PMID 36804509]; 3-isobutyl-1-methyl-7H-xanthine [PMID 28628672]; 4,4'-sulfonyldiphenol [PMID 28628672, 31945527]; Copper [PMID 20971185]; Delta(9)-tetrahydrocannabinol [PMID 29691375]; FR900359 [PMID 37730182]; N(alpha)-methyl-L-tryptophan [PMID 31054353]; acrolein [PMID 32699268]; aflatoxin B1 [PMID 27153756]; alpha phellandrene [PMID 25075043]; alpha-pinene [PMID 32699268]; aristolochic acid A [PMID 33212167]; atrazine [PMID 22378314]; benzo[a]pyrene [PMID 26238291, 27901495]; benzo[a]pyrene diol epoxide I [PMID 19150397, 20382639]; benzo[e]pyrene [PMID 30157460]; bis(2-chloroethyl) sulfide [PMID 12884408]; bisphenol A [PMID 28628672]; caffeine [PMID 35688186]; copper(II) sulfate [PMID 19549813]; coumarin [PMID 35688186]; dexamethasone [PMID 28628672]; dorsomorphin [PMID 27188386].
POP1 is affected by enzyme inhibitor [PMID 23301498]; gallic acid [PMID 34408198]; hydrogen peroxide [PMID 20044591]; indometacin [PMID 28628672]; ivermectin [PMID 32959892]; methapyrilene [PMID 30157460]; nickel atom [PMID 25583101]; ozone [PMID 32699268]; paracetamol [PMID 29067470, 33387578]; perfluorooctanoic acid [PMID 36326898]; potassium chromate [PMID 22079256]; ribonucleotide; silicon dioxide [PMID 25895662]; sodium arsenite [PMID 28595984, 29319823, 34032870]; temozolomide [PMID 31758290]; thapsigargin [PMID 22378314]; thimerosal [PMID 27188386]; tunicamycin [PMID 22378314, 29453283]; urethane [PMID 28818685]; valproic acid [PMID 29154799]; volatile organic compound [PMID 32699268].